2-methoxyestradiol-3,17-O,O-bis(sulfamate)
Homo sapiens, Comparative Toxicogenomics Database, MeSH C526438

2-methoxyestradiol-3,17-O,O-bis(sulfamate) results in decreased expression of protein:
- BIRC5, XIAP (PMID 19846905)

2-methoxyestradiol-3,17-O,O-bis(sulfamate) results in decreased activity of protein:
- CA2 (PMID 18630502)
- STS (PMID 18450955)

2-methoxyestradiol-3,17-O,O-bis(sulfamate) results in increased activity of protein:
- CASP3, CASP7 (PMID 19846905)

2-methoxyestradiol-3,17-O,O-bis(sulfamate) results in increased expression of protein:
- CCNB1 (PMID 18223236)
